Organism: Homo sapiens

Regulation collected from pathway and interaction resources:
- AR (Androgen receptor) regulates transcription of [this gene product] [HTRIdb; PMID 20610535]
- FOXP3 (Forkhead box protein P3) regulates transcription of [this gene product] [HTRIdb; PMID 20554955]

Intercellular roles and location: intracellular, plasma membrane

Target: VXN
Identifier: Q8TAG6
Protein name: Vexin